Regulator: SRF (serum response factor)
Organism: Homo sapiens
Source: CollecTRI2
Regulator class: DNA-binding transcription factor
Content: signed links from curated resources and from text mining of abstracts (ExTRI2); counts in brackets are statements of an increase or a decrease

Activated targets (207):
- PPP3CA: ExTRI2, NTNU Curated, Pavlidis2021 (3 up, 0 down); PMID 19542562, 17005865, 12576482, 37385752
- DES: ExTRI2 (2 up, 0 down); PMID 15955069, 11023680
- CARD10 (caspase recruitment domain family member 10): ExTRI2; PMID 20739623
- MSX1: ExTRI2; PMID 18591670
- SDK1: ExTRI2; PMID 23576568
- SMN1 (survival of motor neuron 1, telomeric): ExTRI2, TRRUST (2 up, 0 down); PMID 15550677, 27323859
- SOCS1: ExTRI2; PMID 31882519
- FOSL1: ExTRI2, TRRUST, DoRothEA_A (4 up, 1 down); PMID 15806162, 26803311, 21940949
- CACNB3: ExTRI2; PMID 37289107
- ARC: ExTRI2, NTNU Curated (6 up, 0 down); PMID 19193899, 20694003, 30244496, 22179607, 23382855, 28593137
- CDK16: ExTRI2 (2 up, 0 down); PMID 23692340
- EZR: ExTRI2; PMID 28774893
- IL2 (interleukin 2): ExTRI2; PMID 11859076
- ROCK2: ExTRI2; PMID 26818475
- IL6: ExTRI2; PMID 22880147, 22225874, 26671411
- VCL: ExTRI2 (3 up, 0 down); PMID 10428028, 23103763, 12119292, 12039949, 26363224, 11839767, 24623780
- CPT1B: ExTRI2, GEREDB (2 up, 0 down); PMID 12611894, 21486805, 11038368
- IDO1: ExTRI2 (2 up, 0 down); PMID 36831659
- BIRC5: ExTRI2, GEREDB; PMID 20739623
- SNAI1: ExTRI2 (4 up, 0 down); PMID 32524697, 27260841
- UCP1: ExTRI2, NTNU Curated (5 up, 0 down); PMID 18780286
- MYH9: ExTRI2; PMID 28900514
- SMYD1 (SET and MYND domain containing 1): ExTRI2, NTNU Curated (4 up, 0 down); PMID 19783823
- ATF3: ExTRI2 (2 up, 0 down); PMID 28716058, 31930559
- CNN2: ExTRI2; PMID 23576568, 37982489
- NPTX2: ExTRI2; PMID 31930559
- CNTN2: ExTRI2; PMID 7933111
- FLG: ExTRI2; PMID 30447238
- ACTB: ExTRI2, TFactS, GEREDB, NTNU Curated, DoRothEA_A (6 up, 0 down); PMID 18804439, 1762920, 15837932, 9571041, 33692789, 19357276, 26824723
- ING5: ExTRI2 (3 up, 0 down); PMID 36425530, 35747809
- MYOF: ExTRI2; PMID 28114277
- NCF1: ExTRI2 (3 up, 0 down); PMID 31442911
- AKT1: ExTRI2; PMID 22434656
- MYH11: ExTRI2, Pavlidis2021 (6 up, 1 down); PMID 20511232, 9529161, 28012646, 11285301, 18805960, 15256479, 29169155, 9368057 and 2 more
- CCN2: ExTRI2, NTNU Curated, Pavlidis2021 (17 up, 4 down); PMID 17215322, 26440278, 28816418, 25816094, 22563064, 27927603, 19270689, 31442470 and 5 more
- CCNA2 (cyclin A2): ExTRI2; PMID 20096952
- PMAIP1: ExTRI2; PMID 22185759
- CDH5: ExTRI2, GEREDB, NTNU Curated (3 up, 0 down); PMID 18804439, 25746323, 26221020
- CYP21A2: ExTRI2; PMID 19205030
- NKX2-5: ExTRI2; PMID 12099720
- CSRP2: ExTRI2, NTNU Curated; PMID 12791591
- SREBF2: ExTRI2; PMID 19098903
- FXN: ExTRI2, TRRUST, NTNU Curated (2 up, 0 down); PMID 20808827
- NPAS4: ExTRI2 (2 up, 0 down); PMID 25636686, 28716058, 31930559
- FLNA: ExTRI2; PMID 31747409
- POSTN: ExTRI2; PMID 19004760
- MYL2: ExTRI2, NTNU Curated (2 up, 0 down); PMID 15492011, 22144583
- FOXK1: ExTRI2; PMID 30371874
- ATP2A2: ExTRI2; PMID 25217043, 17122890
- BDNF: ExTRI2 (2 up, 0 down); PMID 22356487, 36462391
- KDR: ExTRI2; PMID 33972548
- CD274: ExTRI2; PMID 34548615
- SMTN: ExTRI2; PMID 29169155
- BMP10: NTNU Curated; PMID 22996691
- SCT: ExTRI2 (2 up, 0 down); PMID 2243126
- TNC (tenascin C): ExTRI2, NTNU Curated (7 up, 0 down); PMID 21705668, 25999144
- GLIPR1: ExTRI2, NTNU Curated (2 up, 0 down); PMID 21777672
- MMP14: ExTRI2, TRRUST, GEREDB (3 up, 0 down); PMID 12654640
- BMI1 (BMI1 proto-oncogene, polycomb ring finger): ExTRI2; PMID 33979572
- AR: NTNU Curated; PMID 8864062
- MIR181A1: ExTRI2; PMID 29858071
- IL13: ExTRI2; PMID 16155604
- ELK1: ExTRI2; PMID 21473868, 12234660, 8417810
- BCL2: ExTRI2, NTNU Curated (8 up, 0 down); PMID 15057274, 28176371, 22356487, 22185759
- MIR206: ExTRI2, GEREDB; PMID 20655308
- TNS1: ExTRI2; PMID 28005397
- ACTR3: ExTRI2; PMID 33061800, 29934435
- MMP2: ExTRI2, TRRUST, GEREDB, DoRothEA_A (7 up, 1 down); PMID 12654640, 21842128, 35817647, 26044095
- NR4A1: ExTRI2, NTNU Curated (2 up, 0 down); PMID 10772826, 17376895, 12120892, 23935853
- MICAL2: ExTRI2 (2 up, 0 down); PMID 24440334
- FSD1: ExTRI2; PMID 20655308, 15951802
- PXDN: ExTRI2 (2 up, 0 down); PMID 37270170
- SAMD4A: TRRUST, DoRothEA_A (2 up, 0 down); PMID 16814806
- CFTR: ExTRI2, TRRUST, NTNU Curated; PMID 16170155
- ILK: ExTRI2; PMID 37289107
- JUNB: ExTRI2 (2 up, 0 down); PMID 17005865, 29895215, 22073300, 9300412, 29934435, 12120892, 21486805, 29511684 and 4 more
- EGR3: ExTRI2, NTNU Curated, Pavlidis2021 (6 up, 0 down); PMID 23318675, 19965691, 24272970, 29284006, 31930559
- SLC8A1 (solute carrier family 8 member A1): ExTRI2, GEREDB, NTNU Curated (5 up, 1 down); PMID 10212268, 16966329, 15950986, 23436819, 12099720
- TSPAN18: ExTRI2; PMID 28258189
- EREG: ExTRI2; PMID 33520984
- BOK: ExTRI2, NTNU Curated; PMID 22185759
- CALD1: ExTRI2, NTNU Curated (5 up, 0 down); PMID 9446812
- UPF1: ExTRI2; PMID 10554635
- ACTG2: ExTRI2, GOA, NTNU Curated (12 up, 0 down); PMID 19797053, 10993896, 12890560, 9473329, 12450213, 16814806, 18296735, 24106278 and 1 more
- CKM: ExTRI2, TFactS, NTNU Curated (2 up, 0 down); PMID 20404088, 8423791
- MYH6: ExTRI2, TFactS; PMID 11247792
- UBE2S: ExTRI2, TRRUST (2 up, 0 down); PMID 18780286
- MMP13: ExTRI2; PMID 37266453
- CSRP1: NTNU Curated; PMID 15917302
- MYC: ExTRI2, GEREDB (2 up, 0 down); PMID 20811705
- JUN: ExTRI2 (3 up, 0 down); PMID 25406759, 29472703, 7602584
- ARRB2 (arrestin beta 2): ExTRI2; PMID 37100034
- IL11: ExTRI2; PMID 27435395
- CYLD: ExTRI2, NTNU Curated (6 up, 0 down); PMID 21573132, 28374134
- TGFB1: ExTRI2; PMID 12777247, 32603734
- AKAP11: ExTRI2; PMID 29922747
- MIR30C1: ExTRI2; PMID 35970045
- LMOD3: ExTRI2 (2 up, 0 down); PMID 25774500
- NPPB: ExTRI2 (3 up, 0 down); PMID 15950986, 17122890, 20606005
- IL2RA: ExTRI2, NTNU Curated (5 up, 0 down); PMID 7636248, 8455627, 2083254, 8982260
- IGFBP2: ExTRI2; PMID 35833297
- PLAU: ExTRI2, TRRUST, SIGNOR (4 up, 0 down); PMID 15514113
- FOSB: ExTRI2, GEREDB, NTNU Curated, Pavlidis2021 (7 up, 0 down); PMID 10925151, 22649236, 20980616, 12120892
- CORO1A: ExTRI2; PMID 30337297
- ITGB1: ExTRI2, NTNU Curated (3 up, 0 down); PMID 23148235, 29907768, 29603864, 24939894, 25743802, 23103763, 19404336
- PTGS2: ExTRI2; PMID 22880147, 22225874, 31930559
- ACTA2: ExTRI2, HTRI, SIGNOR, NTNU Curated, Pavlidis2021 (20 up, 0 down); PMID 18337547, 15269336, 22461426, 24446247, 17303098, 19269978, 19608972, 12505862 and 20 more
- EDN1: ExTRI2, NTNU Curated (2 up, 0 down); PMID 23625963, 34381779
- MYOD1: ExTRI2, GEREDB, NTNU Curated, Pavlidis2021 (16 up, 1 down); PMID 8744946, 17377068, 9658178, 23406902, 32405318, 17684061, 12802082, 17332502 and 1 more
- CLYBL: ExTRI2; PMID 12865300
- ACTC1: ExTRI2, TFactS, GOA, NTNU Curated, Pavlidis2021, DoRothEA_A (5 up, 0 down); PMID 8887666, 17468179, 11969255, 15933209, 9571041, 35806398, 15699019, 24385487 and 1 more
- PTK2: ExTRI2; PMID 11839767
- GRIA1: ExTRI2; PMID 35505150
- TAGLN: ExTRI2, TRRUST, SIGNOR, NTNU Curated, Pavlidis2021, DoRothEA_A (44 up, 1 down); PMID 14970199, 21673106, 14654367, 18805960, 9545312, 11988486, 14975939, 9242426 and 22 more
- MYF5: ExTRI2; PMID 9658178
- CFL1 (cofilin 1): ExTRI2; PMID 27922676, 31375980
- CACNA1C: ExTRI2; PMID 28152551
- ATAT1: ExTRI2; PMID 29947928, 36550158
- AKAP12: NTNU Curated; PMID 15590635
- NPTX1 (neuronal pentraxin 1): ExTRI2; PMID 28178527
- GAPDH: ExTRI2; PMID 12629674
- CXCL12: ExTRI2; PMID 27323859
- MIR1-1: GEREDB; PMID 20458751
- TSPAN2: ExTRI2; PMID 28258189
- MYLK (myosin light chain kinase): ExTRI2, NTNU Curated, Pavlidis2021 (6 up, 1 down); PMID 9142867, 16260603, 23946491, 10896677, 15550397, 16407417, 16822834
- LYPLA1: ExTRI2; PMID 17180323
- RHOA: ExTRI2; PMID 20811705
- PKP2: ExTRI2; PMID 22223881
- MYH7: ExTRI2, GEREDB (3 up, 0 down); PMID 15950986, 11247792
- EGR2: ExTRI2; PMID 31930559, 20016002
- PTGIS: ExTRI2; PMID 29431644
- PTGR1: ExTRI2; PMID 37582751
- MDM4: ExTRI2 (4 up, 0 down); PMID 33429878
- HRC (histidine rich calcium binding protein): ExTRI2; PMID 15082771
- TGFB1I1: ExTRI2 (2 up, 0 down); PMID 21984848
- MTR: ExTRI2; PMID 22431517
- MYL9 (myosin light chain 9): ExTRI2, TRRUST (2 up, 0 down); PMID 19724058, 30762586, 23674601, 37484710
- GRIA2: ExTRI2; PMID 35505150
- SERPINE1: ExTRI2, TRRUST, SIGNOR, NTNU Curated (2 up, 5 down); PMID 15514113, 16314510, 36426895, 15591224
- ATG5: ExTRI2; PMID 29196028
- LGALS4: ExTRI2; PMID 11151091
- GATA2: ExTRI2, NTNU Curated (2 up, 0 down); PMID 21699982
- ARHGAP42: ExTRI2; PMID 31886719
- BMP4: ExTRI2; PMID 19004760
- BTG2: ExTRI2; PMID 28716058
- LMOD1: ExTRI2 (2 up, 0 down); PMID 22157009
- MRTFB: ExTRI2; PMID 22806889
- ANO1: ExTRI2 (3 up, 0 down); PMID 26077572
- COL1A2: ExTRI2, NTNU Curated (3 up, 0 down); PMID 22049076, 31435710, 32683412, 31928221, 24706986
- FN1: ExTRI2; PMID 31547873
- PFKFB3: ExTRI2, NTNU Curated (2 up, 0 down); PMID 23548149
- IVL: ExTRI2, NTNU Curated (2 up, 0 down); PMID 20581838
- HOTAIR: ExTRI2; PMID 28251884, 28069441
- TMSB4X: ExTRI2; PMID 29330296
- DUSP6: ExTRI2; PMID 28716058
- MYOCD: ExTRI2 (5 up, 2 down); PMID 16467401, 15016729, 31815603, 36306211, 16260603, 19023090, 28327554, 35491127 and 1 more
- MAL: ExTRI2; PMID 25381249, 17588931
- TRPC6: ExTRI2, NTNU Curated (2 up, 0 down); PMID 23022034
- GSN: ExTRI2, NTNU Curated (2 up, 0 down); PMID 15837932, 19357276
- NR1H2: ExTRI2, NTNU Curated (3 up, 0 down); PMID 17626048, 2248742
- INS: NTNU Curated; PMID 21525490
- CD19 (CD19 molecule): ExTRI2; PMID 17591768, 35484852
- MMP9: ExTRI2, TRRUST, NTNU Curated (9 up, 0 down); PMID 19724058, 23508111, 37266453, 21842128, 23103763, 25743802, 35817647
- NFE2L2: ExTRI2; PMID 26803311, 28035058
- HACD1: ExTRI2; PMID 22106411
- MCL1: ExTRI2, TRRUST, GEREDB, NTNU Curated (5 up, 0 down); PMID 9880563, 21258408, 15542842, 33979572, 20739623, 34175129
- MCM7: ExTRI2; PMID 31186405, 11756540
- ATP9B: ExTRI2 (2 up, 0 down); PMID 15728583, 21798083
- FOS: ExTRI2, HTRI, TRRUST, TFactS, GEREDB, NTNU Curated, DoRothEA_A (104 up, 16 down); PMID 1902475, 10742173, 9734357, 11846562, 2200737, 2493627, 9032300, 9271374 and 158 more
- RYR2: ExTRI2; PMID 17122890
- SRF: NTNU Curated (3 up, 1 down); PMID 15531578, 17629633, 8663310, 9473329, 9804789, 9218459, 10330138, 10602487
- FOXO4: ExTRI2; PMID 18591670
- SKP2: ExTRI2 (2 up, 0 down); PMID 20096952
- ABRA (actin binding Rho activating protein): ExTRI2 (3 up, 0 down); PMID 22815879, 22431517
- CCND1: ExTRI2, GEREDB (2 up, 0 down); PMID 20811705
- REN: ExTRI2; PMID 28715805
- GRAP: ExTRI2; PMID 37343720
- GPRC5B: ExTRI2; PMID 34023784
- IRF9: ExTRI2; PMID 37235794
- ITGA5: ExTRI2 (2 up, 0 down); PMID 22223881, 24939894
- TGFB2: ExTRI2; PMID 22899851, 16466398
- ITGA8: ExTRI2, NTNU Curated (3 up, 0 down); PMID 23142384
- NCF2 (neutrophil cytosolic factor 2): ExTRI2 (3 up, 0 down); PMID 31442911
- PDLIM7: ExTRI2; PMID 30371874
- ARRDC3: ExTRI2 (2 up, 0 down); PMID 32509187
- POTEF: ExTRI2; PMID 2911466, 1762920, 26824723
- PLG: ExTRI2, TRRUST, SIGNOR (4 up, 0 down); PMID 15514113
- VEGFA: ExTRI2; PMID 16184417
- IL15: ExTRI2; PMID 16155604
- SLC2A1: ExTRI2, NTNU Curated (3 up, 0 down); PMID 21846717
- CHRM3: ExTRI2 (3 up, 0 down); PMID 34539433
- KCNMB1: ExTRI2, NTNU Curated, Pavlidis2021 (4 up, 0 down); PMID 19801679
- ERRFI1: ExTRI2; PMID 19683494
- EGR1: ExTRI2, HTRI, TFactS, NTNU Curated, Pavlidis2021, DoRothEA_A (27 up, 0 down); PMID 15449318, 11739517, 16456537, 16497989, 17967787, 18446785, 10329706, 12760745 and 28 more
- SEMA3A: ExTRI2; PMID 15699019, 37310417
- GH1: ExTRI2; PMID 19205030
- NPPA: ExTRI2, NTNU Curated (14 up, 0 down); PMID 9295358, 11158291, 16597624, 17468179, 15950986, 11514558, 12099720, 9685422 and 3 more
- BECN1: ExTRI2; PMID 29196028
- ZYX: ExTRI2; PMID 11839767
- SNAI2: ExTRI2 (2 up, 0 down); PMID 31774735
- MIR199A2: ExTRI2; PMID 25080937
- ACTA1: ExTRI2, TRRUST, TFactS, NTNU Curated, DoRothEA_A (17 up, 2 down); PMID 15623502, 8423791, 15933209, 12760745, 9571041, 17105765, 19940066, 24385487 and 10 more
- FBXW7: ExTRI2 (4 up, 0 down); PMID 33979572, 34175129
- CCL4: ExTRI2 (4 up, 0 down); PMID 30874621
- DUSP5 (dual specificity phosphatase 5): ExTRI2 (5 up, 0 down); PMID 37291053, 26691724, 28716058, 14769801
- FHL1: ExTRI2; PMID 21555854
- MIR210: ExTRI2; PMID 35970045

Repressed targets (48):
- ABCB1 (ATP binding cassette subfamily B member 1): ExTRI2 (7 up, 1 down); PMID 21343453
- AKAP5 (A-kinase anchoring protein 5): ExTRI2 (1 up, 1 down); PMID 29922747
- ANXA2 (annexin A2): ExTRI2 (0 up, 2 down); PMID 35900381
- ARG1 (arginase 1): ExTRI2 (1 up, 1 down); PMID 19233144, 15289616
- BCL6 (BCL6 transcription repressor): ExTRI2; PMID 37967194
- BMP2 (bone morphogenetic protein 2): ExTRI2; PMID 36997664
- CASP3 (caspase 3): ExTRI2; PMID 22537405
- CD52 (CD52 molecule): ExTRI2; PMID 25015818
- CD80 (CD80 molecule): ExTRI2; PMID 34541473
- CDH1 (cadherin 1): ExTRI2, GEREDB (0 up, 3 down); PMID 19082443, 24173109, 25080937
- CDKN1A (cyclin dependent kinase inhibitor 1A): ExTRI2, NTNU Curated; PMID 16819512, 20068148
- CDKN2B (cyclin dependent kinase inhibitor 2B): ExTRI2, NTNU Curated; PMID 16819512
- CNN1 (calponin 1): ExTRI2, SIGNOR, NTNU Curated (2 up, 1 down); PMID 21673106, 18805960, 35491127
- CREB1 (cAMP responsive element binding protein 1): TRRUST, GEREDB (0 up, 2 down); PMID 1531519
- CTNNB1 (catenin beta 1): ExTRI2, GEREDB (1 up, 1 down); PMID 19082443
- CXCL8 (C-X-C motif chemokine ligand 8): ExTRI2; PMID 34671275
- DMD (dystrophin): ExTRI2, TRRUST, TFactS, NTNU Curated, DoRothEA_A (3 up, 1 down); PMID 9032300, 11259421, 9571041
- DSTN (destrin, actin depolymerizing factor): ExTRI2 (1 up, 1 down); PMID 20610412, 34559579
- ESR1 (estrogen receptor 1): ExTRI2; PMID 29614078
- FGFR1 (fibroblast growth factor receptor 1): ExTRI2 (1 up, 1 down); PMID 33067523
- FHL2 (four and a half LIM domains 2): ExTRI2, TRRUST, NTNU Curated (2 up, 1 down); PMID 22456196, 15610731, 17975004, 23469924
- GATA6 (GATA binding protein 6): ExTRI2; PMID 18023168
- GFAP (glial fibrillary acidic protein): ExTRI2; PMID 33441399
- GLB1 (galactosidase beta 1): ExTRI2; PMID 20096952
- GLI1 (GLI family zinc finger 1): ExTRI2 (1 up, 1 down); PMID 23818299, 29400712
- GPX4 (glutathione peroxidase 4): ExTRI2; PMID 36154182
- HAND2 (heart and neural crest derivatives expressed 2): ExTRI2 (0 up, 2 down); PMID 24789724, 18023168
- HMMR (hyaluronan mediated motility receptor): ExTRI2 (1 up, 1 down); PMID 34099592, 37691050
- HOPX (HOP homeobox): ExTRI2, NTNU Curated; PMID 19173292, 16939210
- IFT81 (intraflagellar transport 81): ExTRI2; PMID 11130971
- IGHMBP2 (immunoglobulin mu DNA binding protein 2): ExTRI2; PMID 36997664
- IL1B (interleukin 1 beta): ExTRI2; PMID 34671275
- KLF4 (KLF transcription factor 4): ExTRI2; PMID 30008324, 18591670
- LRP1 (LDL receptor related protein 1): ExTRI2; PMID 19098903
- MYOG (myogenin): ExTRI2 (1 up, 1 down); PMID 9804789, 8887636
- NES (nestin): ExTRI2; PMID 33441399
- NFIL3 (nuclear factor, interleukin 3 regulated): ExTRI2; PMID 36093830
- NOS2 (nitric oxide synthase 2): ExTRI2, GEREDB, NTNU Curated (0 up, 4 down); PMID 11502570
- NR1D1 (nuclear receptor subfamily 1 group D member 1): ExTRI2; PMID 36093830
- PER2 (period circadian regulator 2): ExTRI2; PMID 36093830
- POU5F1 (POU class 5 homeobox 1): ExTRI2; PMID 35891703
- PTEN (phosphatase and tensin homolog): ExTRI2 (2 up, 1 down); PMID 21940949, 19597464, 20142475
- RUNX2 (RUNX family transcription factor 2): ExTRI2 (2 up, 1 down); PMID 22434656, 36997664
- SHH (sonic hedgehog signaling molecule): ExTRI2; PMID 23818299
- SIRT2 (sirtuin 2): ExTRI2 (1 up, 1 down); PMID 8680697, 29267359
- SNCA (synuclein alpha): ExTRI2, NTNU Curated; PMID 21699982, 29196028
- TIMP3 (TIMP metallopeptidase inhibitor 3): ExTRI2, GEREDB (0 up, 4 down); PMID 12654640
- VIM (vimentin): ExTRI2 (1 up, 1 down); PMID 20811705, 17982656, 33441399

Targets with no sign in the literature, given a positive sign by the database's default rules (104):
- ABCA1 (ATP binding cassette subfamily A member 1): ExTRI2; PMID 33035679
- ACE2 (angiotensin converting enzyme 2): ExTRI2; PMID 10899128
- ACTG1 (actin gamma 1): GEREDB; PMID 11784072
- ACTN1 (actinin alpha 1): ExTRI2; PMID 26221020
- ANK1 (ankyrin 1): Pavlidis2021; PMID 20142475
- ANXA5 (annexin A5): ExTRI2; PMID 23436819
- AOC3 (amine oxidase copper containing 3): ExTRI2; PMID 33727640
- AQP2 (aquaporin 2): ExTRI2; PMID 19190182
- ASB5 (ankyrin repeat and SOCS box containing 5): ExTRI2; PMID 15699019
- AZI2 (5-azacytidine induced 2): ExTRI2; PMID 15699019
- BARX2 (BARX homeobox 2): ExTRI2, NTNU Curated; PMID 12486129, 11278942
- BICC1 (BicC family RNA binding protein 1): ExTRI2; PMID 15699019
- BMP1 (bone morphogenetic protein 1): ExTRI2; PMID 29603864
- CALCA (calcitonin related polypeptide alpha): NTNU Curated; PMID 11983708
- CASQ2 (calsequestrin 2): ExTRI2; PMID 28886186
- CAV3 (caveolin 3): ExTRI2; PMID 33785600
- CCL2 (C-C motif chemokine ligand 2): ExTRI2; PMID 25639799
- CCNB1 (cyclin B1): ExTRI2; PMID 38014633
- CCT8 (chaperonin containing TCP1 subunit 8): ExTRI2; PMID 12788937
- CDC6 (cell division cycle 6): ExTRI2; PMID 11756540
- CDH2 (cadherin 2): ExTRI2; PMID 20811705
- CDK1 (cyclin dependent kinase 1): ExTRI2; PMID 27363013, 38014633
- CENPB (centromere protein B): ExTRI2; PMID 15699019
- CLN3 (CLN3 lysosomal/endosomal transmembrane protein, battenin): ExTRI2; PMID 11756540
- COL1A1 (collagen type I alpha 1 chain): ExTRI2; PMID 31435710, 29807221
- CRYAB (crystallin alpha B): TFactS
- CSF1R (colony stimulating factor 1 receptor): ExTRI2; PMID 15027206
- CSPG4 (chondroitin sulfate proteoglycan 4): ExTRI2; PMID 33727640
- CTHRC1 (collagen triple helix repeat containing 1): ExTRI2; PMID 36690273
- CTSA (cathepsin A): ExTRI2, NTNU Curated; PMID 17670796
- CXCR4 (C-X-C motif chemokine receptor 4): ExTRI2; PMID 17591768
- E2F5 (E2F transcription factor 5): ExTRI2; PMID 15699019
- ELAVL2 (ELAV like RNA binding protein 2): ExTRI2; PMID 35923698
- ESRRA (estrogen related receptor alpha): ExTRI2; PMID 21486805
- FGFR3 (fibroblast growth factor receptor 3): NTNU Curated; PMID 14563937
- FSD1L (fibronectin type III and SPRY domain containing 1 like): ExTRI2; PMID 18371447
- GADD45G (growth arrest and DNA damage inducible gamma): ExTRI2; PMID 25636686
- GJA1 (gap junction protein alpha 1): ExTRI2; PMID 34646152
- GLRX3 (glutaredoxin 3): ExTRI2; PMID 15699019
- GLS (glutaminase): ExTRI2; PMID 27532209
- HES6 (hes family bHLH transcription factor 6): ExTRI2; PMID 15699019
- HIF3A (hypoxia inducible factor 3 subunit alpha): ExTRI2; PMID 15699019
- HMGXB4 (HMG-box containing 4): TRRUST; PMID 20511232
- HSPG2 (heparan sulfate proteoglycan 2): ExTRI2; PMID 15699019
- ICAM1 (intercellular adhesion molecule 1): ExTRI2; PMID 25743802
- IGF1 (insulin like growth factor 1): ExTRI2, NTNU Curated; PMID 22434656, 19255118, 16914747
- IL4 (interleukin 4): ExTRI2; PMID 22880147, 22225874, 16914747
- ISG15 (ISG15 ubiquitin like modifier): ExTRI2; PMID 26872785
- ITGA1 (integrin subunit alpha 1): ExTRI2; PMID 17669516
- ITGB6 (integrin subunit beta 6): ExTRI2; PMID 27922676
- JPH2 (junctophilin 2): ExTRI2; PMID 33785600
- KCNJ2 (potassium inwardly rectifying channel subfamily J member 2): ExTRI2; PMID 34646152
- KDM4A (lysine demethylase 4A): NTNU Curated; PMID 21555854
- KLF2 (KLF transcription factor 2): ExTRI2, GEREDB; PMID 19786564
- KLF5 (KLF transcription factor 5): ExTRI2; PMID 30008324
- KPNA1 (karyopherin subunit alpha 1): TRRUST; PMID 21131446
- KPNB1 (karyopherin subunit beta 1): TRRUST; PMID 21131446
- LIMA1 (LIM domain and actin binding 1): NTNU Curated; PMID 20236507
- LMO7 (LIM domain 7): TRRUST; PMID 21670154
- LOX (lysyl oxidase): ExTRI2; PMID 31233754, 29603864
- LRG1 (leucine rich alpha-2-glycoprotein 1): ExTRI2; PMID 37786278
- LRP4 (LDL receptor related protein 4): ExTRI2; PMID 15699019
- MAP3K14 (mitogen-activated protein kinase kinase kinase 14): ExTRI2; PMID 29284006
- MAP4K4 (mitogen-activated protein kinase kinase kinase kinase 4): ExTRI2; PMID 15699019
- MAPK10 (mitogen-activated protein kinase 10): ExTRI2; PMID 15699019
- MAPKAPK2 (MAPK activated protein kinase 2): ExTRI2; PMID 12147348
- MCAM (melanoma cell adhesion molecule): ExTRI2; PMID 33727640
- MIR145 (microRNA 145): ExTRI2; PMID 19720868
- MIR23A (microRNA 23a): ExTRI2; PMID 25050919
- MIR24-2 (microRNA 24-2): ExTRI2; PMID 25050919
- MIR27A (microRNA 27a): ExTRI2; PMID 25050919
- MIR486-1 (microRNA 486-1): ExTRI2, GEREDB; PMID 20142475
- MSN (moesin): ExTRI2; PMID 33692789
- MSRB3 (methionine sulfoxide reductase B3): ExTRI2; PMID 32039481
- MYH1 (myosin heavy chain 1): NTNU Curated; PMID 18805960, 14970199, 9529161
- MYH2 (myosin heavy chain 2): ExTRI2; PMID 19255118
- MYH4 (myosin heavy chain 4): NTNU Curated; PMID 21798083
- MYL3 (myosin light chain 3): ExTRI2; PMID 15699019
- MYL4 (myosin light chain 4): ExTRI2, NTNU Curated; PMID 7623850
- MYLK3 (myosin light chain kinase 3): ExTRI2; PMID 26703474
- NPM1 (nucleophosmin 1): ExTRI2; PMID 15699019
- NR1I3 (nuclear receptor subfamily 1 group I member 3): NTNU Curated; PMID 8455631
- NR4A2 (nuclear receptor subfamily 4 group A member 2): ExTRI2; PMID 12120892
- PCNA (proliferating cell nuclear antigen): ExTRI2; PMID 38014633
- PFN2 (profilin 2): ExTRI2; PMID 28546428
- PGM2 (phosphoglucomutase 2): ExTRI2; PMID 15699019
- PPARGC1A (PPARG coactivator 1 alpha): ExTRI2, NTNU Curated; PMID 15310743, 21486805
- PRRX1 (paired related homeobox 1): TRRUST; PMID 18604245
- RAF1 (Raf-1 proto-oncogene, serine/threonine kinase): ExTRI2; PMID 15699019
- RBBP6 (RB binding protein 6, ubiquitin ligase): ExTRI2; PMID 15699019
- RBPMS (RNA binding protein, mRNA processing factor): ExTRI2; PMID 35913515
- RND1 (Rho family GTPase 1): ExTRI2; PMID 30797814
- RND3 (Rho family GTPase 3): ExTRI2; PMID 29940177
- SCYL1 (SCY1 like pseudokinase 1): ExTRI2; PMID 15699019
- SKI (SKI proto-oncogene): ExTRI2; PMID 15699019
- SWI5 (SWI5 homologous recombination repair protein): ExTRI2; PMID 10899128
- SYNM (synemin): ExTRI2; PMID 31461342
- TBP (TATA-box binding protein): ExTRI2; PMID 1909174
- TP53 (tumor protein p53): ExTRI2; PMID 19597464
- TPM2 (tropomyosin 2): NTNU Curated; PMID 11359793
- WDR1 (WD repeat domain 1): ExTRI2; PMID 33692789
- WIPF1 (WAS/WASL interacting protein family member 1): ExTRI2; PMID 33692789
- ZC3H12A (zinc finger CCCH-type containing 12A): ExTRI2, NTNU Curated, Pavlidis2021; PMID 20137095
- ZFP36 (ZFP36 zinc finger CCCH-type): ExTRI2; PMID 25636686
